# References for The Ca2+ Channel-forming Drug, Digitoxin (Digitoxin) Family (TC 1.D.19)

Arispe, N., J.C. Diaz, O. Simakova, and H.B. Pollard (2008). Heart failure drug digitoxin induces calcium uptake into cells by forming transmembrane calcium channels. Proc Natl Acad Sci U S A 105: 2610-5.
Bárány-Wallje, E., A. Andersson, A. Gräslund, and L. Mäler. (2004). NMR solution structure and position of transportan in neutral phospholipid bicelles. FEBS Lett. 567: 265-269.